FlrR regulon
Lactobacillus brevis ATCC 367, RegPrecise 3

Biological process: Drug resistance
Regulator family: TetR
Regulator locus tag: LVIS_0215
Regulog: FlrR - Lactobacillaceae
Regulator type: Transcription factor
Regulation mode: repressor
Size: 2 genes in 2 operons
Method: comparative genomics reconstruction; positions are relative to the first gene's start codon

Regulated operons:
Operon flrR
  Site: CGTTTCACTTGTAACG at -95 (score 6)
  flrR (LVIS_0215): Predicted drug resistance transcriptional regulator, TetR family
Operon flr
  Site: CGTTACAAGTGAAACG at -32 (score 6)
  flr (LVIS_0216): putative NADPH-dependent flavonoid reductase
